Enzyme: YES (YES proto-oncogene 1, Src family tyrosine kinase)
Species: Homo sapiens
Database: iPTMnet

Substrates (phosphorylation sites) (1):
- WBP2 (WW domain binding protein 2): Y192 (UniProt); Y231 (UniProt); PMID 21642474
